Reaction: (+)-artemisinate (MNXM13415) + 3 [Oxidized NADPH---hemoprotein reductase] (MNXM729103) + 4 H2O (WATER) = (+)-amorpha-4,11-diene (MNXM3912) + 3 [Reduced NADPH---hemoprotein reductase] (MNXM728239) + 3 O2 (MNXM735438)
Not balanced or not checked.
Compounds:
- (+)-artemisinate (MNXM13415; chebi:64782), C15H21O2, charge -1, SMILES C=C(C(=O)[O-])[C@@H]1CC[C@@H](C)[C@@H]2CCC(C)=C[C@@H]21
- [Oxidized NADPH---hemoprotein reductase] (MNXM729103; keggC:C03161)
- H2O (WATER; mnx:WATER), H2O, charge 0, SMILES [H]O[H]
- (+)-amorpha-4,11-diene (MNXM3912; chebi:52026), C15H24, charge 0, SMILES C=C(C)[C@@H]1CC[C@@H](C)[C@@H]2CCC(C)=C[C@@H]21
- [Reduced NADPH---hemoprotein reductase] (MNXM728239; keggC:C03024)
- O2 (MNXM735438; chebi:15379), O2, charge 0, SMILES O=O

The same reaction in each source database:
- KEGG: Amorpha-4,11-diene + 3 Oxygen + 3 [Reduced NADPH---hemoprotein reductase] <=> Artemisinate + 3 [Oxidized NADPH---hemoprotein reductase] + 4 H2O

Names: amorpha-4,11-diene,[reduced NADPH---hemoprotein reductase]:oxygen oxidoreductase (12-hydroxylating); amorpha-4,11-diene 12 monooxygenase
EC numbers: 1.14.14.114 (amorpha-4,11-diene 12 monooxygenase)
Source identifiers: KEGG R10026
MetaNetX MNXR150731
